mmp28 (ZFIN:ZDB-GENE-100226-1)
GO-CAM causal activity model. Organism: Danio rerio.

Annotated activities:
- mmp28 acts causally upstream of or within glial cell development [mutant phenotype: PMID 30924555]
- mmp28 acts causally upstream of or within retina development in camera-type eye [mutant phenotype: PMID 30924555]